Reaction: H2O + O2 + 3-Methoxytyramine <-> NH3 + H2O2 + 3-Methoxy-4-hydroxyphenylacetaldehyde (SABIO-RK)